MNXR122185: reaction in the MetaNetX namespace

Reaction: 4-ketotorulene + H2O = torulene + O2
Mass and charge balanced.
Compounds:
- 4-ketotorulene (MNXM10209; metacycM:CPD-7952), C40H52O, charge 0, SMILES CC(C)=C/C=C/C(C)=C/C=C/C(C)=C/C=C/C(C)=C/C=C/C=C(C)/C=C/C=C(C)/C=C/C1=C(C)C(=O)CCC1(C)C
- H2O (WATER; mnx:WATER), H2O, charge 0, SMILES [H]O[H]
- torulene (MNXM4117; chebi:9638), C40H54, charge 0, SMILES CC(C)=C/C=C/C(C)=C/C=C/C(C)=C/C=C/C(C)=C/C=C/C=C(C)/C=C/C=C(C)/C=C/C1=C(C)CCCC1(C)C
- O2 (MNXM735438; chebi:15379), O2, charge 0, SMILES O=O
EC numbers: 1.14.99

The same reaction in each source database:
- MetaCyc RXN-8217: torulene + dioxygen => 4-ketotorulene + H2O
- ModelSEED rxn41349: O2 + Torulene = H2O + 4-ketotorulene
